# Nicotinamide phosphoribosyltransferase (nampta, UniProt E7F8T6)

Organism: not recorded
EC: 2.4.2.12

## Reactions catalysed
Niacinamide + Phosphoribosyl pyrophosphate <=> Nicotinamide ribotide + Pyrophosphate